SynGO synapse annotation of Cdh10
GO-CAM causal activity model. Organism: Mus musculus.
Rationale: Fig.4: "Cadherin-9 Mediates Trans-cellular Adhesion via Cadherins-6 and -10" Cell aggregation assay: -"To determine whether cadherin-9 can bind in trans to other cadherins expressed in the hippocampus, we conducted cell aggregation assays (Takeichi and Nakagawa, 2001)."..."we identified four heterophilic cadherin pairs; cadherins-6/9, -9/10, -10/6, and -8/11 (Figures S4C and S4D)." - "We then expressed Cdh9-smFPFLAG in one set of CHO cells to simulate CA3 neurons and plated them with a second set of CHO cells expressing Cdh6-smFPHA, Cdh10-smFPMYC, or Cdh6-smFPHA and Cdh10-smFPMYC (Figure 4C) to simulate CA1 neurons. Immunostaining shows that cadherins localize at the interaction interfaces in all combinations tested (Figures 4C and S4E)." - "All cadherins tested were enriched in the synaptosome fraction relative to lysates by P14 (Figures 4E). " - "We co-cultured neurons expressing Cdh9-smFPFLAG with neurons expressing Cdh6-smFPHA, Cdh10-smFPMYC, or both Cdh6-smFPHA and Cdh10-smFPMYC and immunostained for epitope tags and the synaptic markers vGLUT1 and PSD95. We observed co-localization of every pairwise combination of cadherins at synapses (Figures 4G-4I). "..."all three cadherins simultaneously co-localize at synaptic sites marked by juxtaposed vGLUT and PSD95 puncta (Figure 4J)." In Fig.2 and 5 the in situ consequence of the adhesion activity for the Cadherin-6/9/10 is shown via effects on spine morphology and LTP (not annotated).. Experimental description: - Overexpression constructs: Cdh6 (mouse), Cdh9 (presumed mouse), Cdh10 (mouse)

Annotated activities:
1. activity of Cdh10 [cell-based assay, confocal microscopy, direct assay, over expression analysis: PMID 28957665]
   part of: synaptic membrane adhesion (occurs in glutamatergic synapse (part of hippocampal formation)) [PMID 28957665]

Gene products: Cdh10